[Hydroxymethylglutaryl-CoA reductase (NADPH)] (cpd12581) in ModelSEED biochemistry

formula C4H6N2O3R2, charge 0, mass 132.0; SMILES *NC(=O)[C@H](CO)NC(*)=O

KEGG C04632

Formed in:
- H2O + [Hydroxymethylglutaryl-CoA reductase (NADPH)] phosphate <=> Phosphate + [Hydroxymethylglutaryl-CoA reductase (NADPH)] (rxn06720, EC 3.1.3.47)
Consumed in:
- ATP + [Hydroxymethylglutaryl-CoA reductase (NADPH)] <=> ADP + H+ + [Hydroxymethylglutaryl-CoA reductase (NADPH)] phosphate (rxn06725, EC 2.7.11.31)